MNXR206763: reaction in the MetaNetX namespace

Reaction: 13E-tetranor-16-oxo-16-CoA-LTE4 + H2O = H(+) + CoA + 13E-tetranor-16-carboxy-LTE4
Mass and charge balanced.
Compounds:
- 13E-tetranor-16-oxo-16-CoA-LTE4 (MNXM1560437; vmhM:CE6228), C40H56N8O22P3S2, charge -5, SMILES CC(C)(COP(=O)(O)OP(=O)(O)OC[C@H]1O[C@@H](N2C=NC3=C(N)N=CN=C32)[C@@H](O)[C@H]1OP(=O)([O-])O)C(O)C([O-])=NCCC([O-])=NCCSC(=O)C/C=C/C=C\C=C/C=C/[C@@H](SC[C@@H](N)C(=O)[O-])[C@@H](O)CCCC(=O)[O-]
- H2O (WATER; mnx:WATER), H2O, charge 0, SMILES [H]O[H]
- H(+) (MNXM1; mnx:PROTON), H, charge 1, SMILES [H+]
- CoA (MNXM727276; chebi:57287), C21H32N7O16P3S, charge -4, SMILES CC(C)(COP(=O)([O-])OP(=O)([O-])OC[C@H]1O[C@@H](N2C=NC3=C2N=CN=C3N)[C@H](O)[C@@H]1OP(=O)([O-])[O-])[C@@H](O)C(=O)NCCC(=O)NCCS
- 13E-tetranor-16-carboxy-LTE4 (MNXM739708; biggM:CE6229), C19H25NO7S, charge -2, SMILES [NH3+][C@H](CS[C@H](/C=C/C=C/C=C\C=C\CC(=O)[O-])[C@@H](O)CCCC(=O)[O-])C(=O)[O-]

The same reaction in each source database:
- VMH RE3586X: Water + 13E-tetranor-16-oxo-16-CoA-LTE4 => h + Coenzyme A + 13E-tetranor-16-carboxy-LTE4
